Lipopolysaccharide biosynthesis in Chlamydia muridarum (strain MoPn / Nigg)

Class: Bacterial outer membrane biogenesis

Member: 2-dehydro-3-deoxyphosphooctonate aldolase, gene kdsA (TC_0025), UniProt Q9PLS0, EC 2.5.1.55
  D-arabinose 5-phosphate + phosphoenolpyruvate + H2O = 3-deoxy-alpha-D-manno-2-octulosonate-8-phosphate + phosphate [RHEA:14053]
  Location: Cytoplasm
Member: 3-deoxy-manno-octulosonate cytidylyltransferase, gene kdsB (TC_0454), UniProt Q9PKL1, EC 2.7.7.38
  3-deoxy-alpha-D-manno-oct-2-ulosonate + CTP = CMP-3-deoxy-beta-D-manno-octulosonate + diphosphate [RHEA:23448]
  Location: Cytoplasm
  Evidence for the pathway: by sequence model
